Organism: Neisseria gonorrhoeae (strain NCCP11945)

Sub-pathway: putrescine from agmatine
Step 1 of 1: Agmatinase, gene speB (NGK_1758), UniProt B4RP98, EC 3.5.3.11
  agmatine + H2O = urea + putrescine [RHEA:13929]
  Cofactors: Mn(2+)
  Function: Catalyzes the formation of putrescine from agmatine.
  Evidence for the pathway: by sequence model

Pathway: putrescine biosynthesis via agmatine pathway (amine and polyamine biosynthesis) in Neisseria gonorrhoeae (strain NCCP11945).
